5-epiaristolochene,[reduced NADPH---hemoprotein reductase]:oxygen oxidoreductase (1- and 3-hydroxylating)
KEGG reaction R09573

## Equation
5-Epiaristolochene + 2 [Reduced NADPH---hemoprotein reductase] + 2 Oxygen <=> Capsidiol + 2 [Oxidized NADPH---hemoprotein reductase] + 2 H2O

## Compounds
- H2O (C00001, H2O)
- Oxygen (C00007, O2)
- [Reduced NADPH---hemoprotein reductase] (C03024)
- [Oxidized NADPH---hemoprotein reductase] (C03161)
- Capsidiol (C09627, C15H24O2)
- 5-Epiaristolochene (C19708, C15H24)

## Substrate-product pairs
- Capsidiol / 5-Epiaristolochene (RC02571)

## Pathways
- Sesquiterpenoid and triterpenoid biosynthesis (map00909)

## Enzymes
- 5-epiaristolochene 1,3-dihydroxylase (EC 1.14.14.149)
- Transferred to 1.14.14.149 (EC 1.14.13.119)

## Orthologs
- 5-epiaristolochene 1,3-dihydroxylase (EAH, CYP71D20, K15805)

## Cross-references
- RHEA: 28229
